Pathway figure: Sketch diagram of the molecular mechanism of LMO2 on regulating lamellipodia/filopodia formation in basal-type breast cancer cells
Paper: LMO2 Enhances Lamellipodia/Filopodia Formation in Basal-Type Breast Cancer Cells by Mediating ARP3-Profilin1 Interaction. Ye Liu, et al. Med Sci Monit. 2017;23:695-703. PMC5310228, F5

Caption: Sketch diagram of the molecular mechanism of LMO2 on regulating lamellipodia/filopodia formation in basal-type breast cancer cells. LMO2 increased actin monomer release by targeting the LIMK1-cofilin1 pathway and enhanced profilin1-ARP3 interactions, which facilitated actin monomer delivery and increased lamellipodia/filopodia formation.
